# small subunit ribosomal protein S24
KEGG ortholog K17403
Symbol: MRPS24

Pathways
  Ribosome (map03010)

Functional classification
  KEGG Orthology (KO) > Brite Hierarchies > Protein families: genetic information processing > Ribosome
  Ribosome > Ribosomal proteins > Mitochondria/ Chloroplast > Small subunit
  Ribosomal proteins [br01610.html] > Ribosomal proteins in prokaryotes and eukaryotes

Genes in model organisms
  Homo sapiens (human): MRPS24
  Mus musculus (house mouse): Mrps24
  Drosophila melanogaster (fruit fly): mRpS24
  Caenorhabditis elegans (nematode): mrps-24
  Rattus norvegicus (rat): Mrps24
  Danio rerio (zebrafish): mrps24

Cross-references
  GO: 0005763

References
  Cavdar Koc E et al. The small subunit of the mammalian mitochondrial ribosome. Identification of the full complement of ribosomal proteins present. J Biol Chem 276:19363-74 (2001) PMID:11279123
